TLR4 signaling in obesity
Obesity-Driven Gut Microbiota Inflammatory Pathways to Metabolic Syndrome. Luiz H. A. Cavalcante-Silva, et al. Front Physiol. 2015;6:341. PMC4652019, F1

TLR4 signaling in obesity. TLR4 activation (i.e., after LPS stimulus) leads to signal transduction, which involves IKK-β–NF-κB classical pathway. After stimulation, MyD88 is recruited to TLR4 receptor to mediate downstream signaling, including IKK-β phosphorylation. Once activated, IKK-β phosphorylates IκB protein, which, in turn, release NF-κB complex. Besides this pathway, TLR4 signaling also results in PI3Kγ and JNK activation. Taken together, these signaling proteins play a fundamental role in inflammation, obesity and insulin resistance relationship. Note: dashed arrows indicate that other signaling intermediates are required.

Possible Homo sapiens genes, matched automatically to the figure's text: TLR4, MYD88, RAB8A
